Caption: Metabolic changes among O. methanolica cells grown in Glc, L‐MeOH and H‐MeOH. (A) Intermediates in the methanol‐utilizing pathway, glycolysis and TCA cycle; (B) vitamin B complex; and (C) energy carriers. Results are shown as the mean and standard deviation (n = 3). *Significantly different between each group at P < 0.05 as determined by Student’s t‐test. Glc, glucose; L‐MeOH, 1% (low) methanol; H‐MeOH, 5% (high) methanol; TCA, tricarboxylic acid cycle; DHA, dihydroxyacetone; DHAP, dihydroxyacetone phosphate; E4P, erythrose 4‐phosphate; FBP, fructose 1,6‐bisphosphate; F6P, fructose 6‐phosphate; FAD, flavin adenine dinucleotide; FMN, flavin mononucleotide; GAP, glyceraldehyde 3‐phosphate; NA, nicotinamide; PA, pantothenic acid; PM, pyridoxamine; PMP, pyridoxamine 5′‐phosphate; R5P, ribose 5‐phosphate; Rul5P, ribulose 5‐phosphate; RF, riboflavin; S7P, sedoheptulose 7‐phosphate; Thi, thiamine; TPP, thiamine pyrophosphate; Xu5P, xylulose 5‐phosphate.
Paper: Metabolic regulation adapting to high methanol environment in the methylotrophic yeast Ogataea methanolica . Hao‐Liang Cai, et al. Microb Biotechnol. 2021 Jul;14(4):1512-1524. PMC8313246, F3
Pathway figure: Metabolic regulation adapting to high methanol environment in the methylotrophic yeast Ogataea methanolica
